5alpha-pregnane-3alpha,17alpha-diol-20-one:NADP+ 3-oxidoreductase
KEGG reaction R13217

[Equation]
5alpha-Pregnan-17alpha-ol-3,20-dione + NADPH + H+ <=> 5alpha-Pregnane-3alpha,17alpha-diol-20-one + NADP+

[Compounds]
NADPH (C00005, C21H30N7O17P3)
NADP+ (C00006, C21H29N7O17P3)
H+ (C00080, H)
5alpha-Pregnan-17alpha-ol-3,20-dione (C22831, C21H32O3)
5alpha-Pregnane-3alpha,17alpha-diol-20-one (C22832, C21H34O3)

[Substrate-product pairs]
5alpha-Pregnan-17alpha-ol-3,20-dione / 5alpha-Pregnane-3alpha,17alpha-diol-20-one (RC00144)

[Pathways]
Steroid hormone biosynthesis (map00140)
Metabolic pathways (map01100)

[Modules]
C19-Steroid hormone biosynthesis (androgen backdoor pathway), pregnenolone => androsterone => dihydrotestosterone (M00977)

[Enzymes]
3alpha-hydroxysteroid 3-dehydrogenase (EC 1.1.1.357)

[Orthologs]
3alpha-hydroxysteroid 3-dehydrogenase / chlordecone reductase (AKR1C4, K00037): human AKR1C4
3alpha-hydroxysteroid 3-dehydrogenase (AKR1C2, K00089): human AKR1C1, AKR1C2
